Organism: Homo sapiens
Source: UbiBrowser, known E3 ligase substrates

Substrates (3):
- TGFA (transforming growth factor alpha): PMID 33914044
- TGFB1 (transforming growth factor beta 1): PMID 33914044
- TMBIM6 (transmembrane BAX inhibitor motif containing 6): PMID 21068390

E3 family: RING
E3 ubiquitin ligase: BFAR (bifunctional apoptosis regulator)
